A drug

[Properties]
* Source: Cinnamomum cassia, Cinnamomum zeylanicum
* Component: Cinnamaldehyde, Cinnamyl acetate, (-)-Epicatechin, 1-Phenylpropyl acetate, 2-Phenylpropyl acetate, 3-Phenylpropyl acetate, Cinncassiol A, Cinncassiol B, Cinncassiol C1, Cinncassiol C2, Cinncassiol C3, Cinncassiol D1, Cinncassiol D2, Cinncassiol D3, Cinncassiol D4, Cinncassiol E, Procyanidin B2, Procyanidin B5, Cinnamtannin A1, Cinnamtannin A2, Cinnamtannin A3, Cinnamtannin A4, Cinnamtannin B2, Cinnamtannin B1, Cinnamtannin D1, Cinnamtannin D2

[Efficacy]
* Pharmaceutic aid (flavor)

This drug is Cinnamon oil (JP18).
KEGG drug D06713

[Classification]
* Classification of Japanese OTC drugs > Agents for digestive organs > 11 Stomachics
* Risk category of Japanese OTC drugs > Third-class OTC drugs > Crude drugs > Cinnamon oil
* Crude drugs > Other flowering plants > Lauraceae (laurel family)
* Drugs listed in the Japanese Pharmacopoeia > Crude drugs

[Comment]
* Lauraceae (laurel family) Cinnamomum cassia bark
* Major component: Cinnamaldehyde

[Cross-references]
* CAS: 8007-80-5
* PubChem: 47208364
* » Japanese version   » Back
